Reaction: H2O + Neurosporene <-> 1-Hydroxyneurosporene (SABIO-RK)

Rhodobacter capsulatus: carotenoid 1,2-hydratase (EC 4.2.1.131), crtC (P17058). Source: Heterologous expression, purification, and enzymatic characterization of the acyclic carotenoid 1,2-hydratase from Rubrivivax gelatinosus (PMID 12745254).
  H2O + Neurosporene => 1-Hydroxyneurosporene; rate law Michaelis-Menten; recombinant; pH 7.8, 28 °C; concentration(Neurosporene) 1e-06 to 1.5e-05 M, Vmax 1.056e-10 mol s^-1 g^-1, Km(Neurosporene) 2.45e-05 M, Vmax/Km(Neurosporene) 0.04444 l g^-1 s^-1
Rubrivivax gelatinosus: carotenoid 1,2-hydratase (EC 4.2.1.131), crtC (P95619). Source: Heterologous expression, purification, and enzymatic characterization of the acyclic carotenoid 1,2-hydratase from Rubrivivax gelatinosus (PMID 12745254).
  H2O + Neurosporene => 1-Hydroxyneurosporene; rate law Michaelis-Menten; recombinant; pH 7.8, 28 °C; Vmax 7.583e-10 mol s^-1 g^-1, Km(Neurosporene) 3.85e-05 M, concentration(Neurosporene) 2e-06 to 4e-05 M, Vmax/Km(Neurosporene) 0.1972 l g^-1 s^-1